CTPS2
Organism: Homo sapiens
Identifier: Q9NRF8
Protein name: CTP synthase 2

Regulation collected from pathway and interaction resources:
1. CSNK1A1 (Casein kinase I isoform alpha) inhibits CTPS2 [HPRD, PhosphoSite, SIGNOR, iPTMnet, phosphoELM; PMID 20739275]
2. AR (Androgen receptor) regulates transcription of CTPS2 [HTRIdb; PMID 20610535]
3. FOXP3 (Forkhead box protein P3) regulates transcription of CTPS2 [HTRIdb; PMID 20554955]
4. Phosphorylation at Ser568 by CSNK1A1 [HPRD, PhosphoSite, SIGNOR, phosphoELM; PMID 20739275]
5. Binding partners, no direction known: CTPS1 [HINT, HuRI, IntAct; PMID 33961781, 35271311, 28514442, 32296183]; CTPS2 [HINT, HPRD, IntAct; PMID 31873303, 34583994, 16189514, 25416956, 31515488]; SPG21 [HPRD, IntAct, SPIKE; PMID 16189514, 25416956]

Intercellular roles and location: intracellular